MNXR203011: reaction in the MetaNetX namespace

Reaction: 2 Fe(II)-[cytochrome c] + hexanoate = 2 Fe(III)-[cytochrome c] + hexanal + H2O
Not balanced or not checked.

The same reaction in each source database:
- Rhea 79351: hexanal + 2 Fe(III)-[cytochrome c] + H2O = hexanoate + 2 Fe(II)-[cytochrome c] + 3 H(+)
